Tricarboxylic acid cycle in Rickettsia bellii (strain RML369-C)

Class: Carbohydrate metabolism

Member: Succinate dehydrogenase cytochrome b556 subunit, gene sdhC (RBE_1168), UniProt Q1RHB5
  Cofactors: heme
  Location: Cell inner membrane; Multi-pass membrane protein
  Function: Membrane-anchoring subunit of succinate dehydrogenase (SDH).
Member: Succinate dehydrogenase hydrophobic membrane anchor subunit, gene sdhD (RBE_1167), UniProt Q1RHB6
  Cofactors: heme
  Location: Cell inner membrane; Multi-pass membrane protein
  Function: Membrane-anchoring subunit of succinate dehydrogenase (SDH).

Sub-pathway: isocitrate from oxaloacetate
Step 1 of 2: Citrate synthase, gene gltA (RBE_1325), UniProt Q1RGV8, EC 2.3.3.16
  oxaloacetate + acetyl-CoA + H2O = citrate + CoA + H(+) [RHEA:16845]
Step 2 of 2: Aconitate hydratase A, gene acnA (RBE_0098), UniProt Q1RKD5, EC 4.2.1.3, 4.2.1.99
  citrate = D-threo-isocitrate [RHEA:10336]
  (2S,3R)-3-hydroxybutane-1,2,3-tricarboxylate = 2-methyl-cis-aconitate + H2O [RHEA:17941]
  Cofactors: [4Fe-4S] cluster
  Evidence for the pathway: by similarity

Sub-pathway: succinate from succinyl-CoA (ligase route)
Step 1 of 1: Succinate--CoA ligase [ADP-forming] subunit beta, gene sucC (RBE_1228), UniProt Q1RH55, EC 6.2.1.5
  succinyl-CoA + ADP + phosphate => succinate + ATP + CoA [RHEA:17661]
  succinyl-CoA + GDP + phosphate => GTP + succinate + CoA [RHEA:22120]
  Cofactors: Mg(2+)
  Evidence for the pathway: by sequence model
Step 1 of 1: Succinate--CoA ligase [ADP-forming] subunit alpha, gene sucD (RBE_1227), UniProt Q1RH56, EC 6.2.1.5
  succinyl-CoA + ADP + phosphate => succinate + ATP + CoA [RHEA:17661]
  succinyl-CoA + GDP + phosphate => GTP + succinate + CoA [RHEA:22120]
  Function: Succinyl-CoA synthetase functions in the citric acid cycle (TCA), coupling the hydrolysis of succinyl-CoA to the synthesis of either ATP or GTP and thus represents the only step of substrate-level phosphorylation in the TCA. The alpha subunit of the enzyme binds the substrates coenzyme A and phosphate, while succinate binding and nucleotide specificity is provided by the beta subunit.
  Evidence for the pathway: by sequence model

Sub-pathway: fumarate from succinate (bacterial route)
Step 1 of 1: Succinate dehydrogenase flavoprotein subunit, gene sdhA (RBE_1164), UniProt Q1RHB9, EC 1.3.5.1
  a quinone + succinate = fumarate + a quinol [RHEA:40523]
  Cofactors: FAD
  Location: Cell inner membrane; Peripheral membrane protein; Cytoplasmic side
  Evidence for the pathway: by similarity
Step 1 of 1: Succinate dehydrogenase iron-sulfur subunit, gene sdhB (RBE_1390), UniProt Q1RGP3, EC 1.3.5.1
  a quinone + succinate = fumarate + a quinol [RHEA:40523]
  Cofactors: [2Fe-2S] cluster, [3Fe-4S] cluster, [4Fe-4S] cluster

Sub-pathway: (S)-malate from fumarate
Step 1 of 1: Fumarate hydratase class II, gene fumC (RBE_1067), UniProt Q1RHL6, EC 4.2.1.2
  (S)-malate = fumarate + H2O [RHEA:12460]
  Location: Cytoplasm
  Function: Involved in the TCA cycle. Catalyzes the stereospecific interconversion of fumarate to L-malate.
  Evidence for the pathway: by sequence model
